Chanoclavine-I
KEGG compound C09131

Properties:
* Formula: C16H20N2O
* Exact mass: 256.1576
* Mol weight: 256.3428

Reactions:
* Chanoclavine-I + NAD+ <=> Chanoclavine-I aldehyde + NADH + H+ (R10128, EC 1.1.1.332)
* 4-Dimethylallyl-L-abrine <=> Chanoclavine-I (R12104)

Pathways:
* Indole alkaloid biosynthesis (map00901)
* Metabolic pathways (map01100)
* Biosynthesis of secondary metabolites (map01110)

Modules:
* Chanoclavine aldehyde biosynthesis, tryptophan => chanoclavine-I aldehyde (M00963)

Cross-references:
* CAS: 2390-99-0
* PubChem: 11323
* ChEBI: 3576
* KNApSAcK: C00001707 C00038732
* 3DMET: B02706
* NIKKAJI: J10.335G
